EC 2.1.1.106: tryptophan 2-C-methyltransferase (BRENDA)
Reaction: S-adenosyl-L-methionine + L-tryptophan = S-adenosyl-L-homocysteine + L-2-methyltryptophan
Class: Transferases > Transferring one-carbon groups > Methyltransferases
Synonyms: S-adenosylmethionine:tryptophan 2-methyltransferase, thiostrepton tryptophan methyltransferase, tryptophan 2-methyltransferase, TsrM, TsrT

Protein:
- Streptomyces laurentii [Frenzel 1990]
- tsrM (C0JRZ9); Streptomyces laurentii [Pierre 2012, Blaszczyk 2019, Benjdia 2015]

Natural substrates and products:
- S-adenosyl-L-methionine + L-tryptophan -> S-adenosyl-L-homocysteine + L-2-methyltryptophan; Streptomyces laurentii [Pierre 2012]

Substrates and products:
- TsrM does not catalyse substrate H-atom abstraction but probably exploits a radical-based C-methylation mechanism. TsrM catalyzes methyl transfer to all Trp derivatives tested that are substituted on the indole ring; Streptomyces laurentii [Benjdia 2015]
- no activity with methylcobalamin; Streptomyces laurentii [Pierre 2012]
- S-adenosyl-L-methionine + 3-methylindole -> S-adenosyl-L-homocysteine + ?; Streptomyces laurentii [Benjdia 2015]
- S-adenosyl-L-methionine + D,L-tryptophan -> S-adenosyl-L-homocysteine + D,L-2-methyltryptophan (significant slower reaction rate with D-tryptophan); Streptomyces laurentii [Frenzel 1990]
- S-adenosyl-L-methionine + D-tryptophan -> S-adenosyl-L-homocysteine + D-2-methyltryptophan; Streptomyces laurentii [Benjdia 2015]
- S-adenosyl-L-methionine + L-5-fluoro-tryptophan -> S-adenosyl-L-homocysteine + L-5-fluoro-2-methyltryptophan; Streptomyces laurentii [Benjdia 2015]
- S-adenosyl-L-methionine + L-5-hydroxy-tryptophan -> S-adenosyl-L-homocysteine + L-5-hydroxy-2-methyltryptophan; Streptomyces laurentii [Benjdia 2015]
- S-adenosyl-L-methionine + L-5-methyl-tryptophan -> S-adenosyl-L-homocysteine + L-2,5-dimethyltryptophan; Streptomyces laurentii [Benjdia 2015]
- S-adenosyl-L-methionine + L-tryptophan -> S-adenosyl-L-homocysteine + L-2-methyltryptophan; Streptomyces laurentii [Benjdia 2015]
- S-adenosyl-L-methionine + melatonin -> S-adenosyl-L-homocysteine + ?; Streptomyces laurentii [Benjdia 2015]
- S-adenosyl-L-methionine + serotonin -> S-adenosyl-L-homocysteine + ?; Streptomyces laurentii [Benjdia 2015]

Cofactors:
- 5'-deoxyadenosylcobalamin (5'-deoxyadenosylcob(III)alamin may substitute for methylcob(III)alamin, albeit only in the presence of light); Streptomyces laurentii [Benjdia 2015]
- hydroxycobalamin; Streptomyces laurentii [Benjdia 2015]
- methylcobalamin (probable physiological enzyme cofactor methylcob(III)alamin, and cob(II)alamin rather than cob(I)alamin is a key reaction intermediate); Streptomyces laurentii [Benjdia 2015]
- methylcobinamide (about 5% of the activity with methylcob(III)alamin); Streptomyces laurentii [Benjdia 2015]

Metals and ions:
- Co2+ (contains cobalt); Streptomyces laurentii [Pierre 2012]
- Iron (contains iron); Streptomyces laurentii [Pierre 2012]

Inhibitors (-):
- 1-Methyltryptophan (product inhibition); Streptomyces laurentii [Frenzel 1990]
- S-adenosyl-L-homocysteine; Streptomyces laurentii [Frenzel 1990]

Ki:
- 0.48 mM for S-adenosyl-L-homocysteine; Streptomyces laurentii [Frenzel 1990]

KM:
- 0.12 mM for S-adenosyl-L-methionine (cell free extract); Streptomyces laurentii [Frenzel 1990]

Specific activity:
- 0.6 µmol/min/mg (substrate L-5-fluoro-tryptophan, pH 7.5, 25°C); Streptomyces laurentii [Benjdia 2015]
- 1.2 µmol/min/mg (substrate L-5-hydroxy-tryptophan, pH 7.5, 25°C); Streptomyces laurentii [Benjdia 2015]
- 1.3 µmol/min/mg (substrate L-5-methyl-tryptophan, pH 7.5, 25°C); Streptomyces laurentii [Benjdia 2015]
- 3.5 µmol/min/mg (cofactor hydroxycob(III)alamin, in presence of dithiothreitol, pH 7.5, 25°C); Streptomyces laurentii [Benjdia 2015]
- 3.9 µmol/min/mg (cofactor methylcob(III)alamin, pH 7.5, 25°C); Streptomyces laurentii [Benjdia 2015]

Function:
- physiological function (TsrM can catalyze multiple turnovers in the absence of any reducing agent, but only when it is pre-loaded with methylcobalamin. When hydroxocobalamin or cob(II)alamin is bound to TsrM, a reductant is required to convert it to cob(I)alamin, which can acquire a methyl group directly from S-adenosylmethionine. TrsM is most active when flavodoxin/flavodoxin reductase/NADPH is included in the reaction); Streptomyces laurentii [Blaszczyk 2019]

Localisation:
- membrane (possibly loosely membrane-bound); Streptomyces laurentii [Frenzel 1990]

Subunits:
- x * 68554, SDS-PAGE; Streptomyces laurentii [Pierre 2012]

Molecular weight:
- 68554 Da (x * 68554, SDS-PAGE); Streptomyces laurentii [Pierre 2012]

pH optimum:
- 7.8 (cell free extract); Streptomyces laurentii [Frenzel 1990]

pH range:
- 6.8-9 (half-maximal activity at pH 6.8 and pH 9.0); Streptomyces laurentii [Frenzel 1990]

Temperature optimum:
- 45 °C; Streptomyces laurentii [Frenzel 1990]

Thermal stability:
- 30 °C (half-life: 2 h); Streptomyces laurentii [Frenzel 1990]

Storage:
- 4°C, 1 d, loss of 80% activity; Streptomyces laurentii [Frenzel 1990]

Cloning:
- expressed in Escherichia coli BL21(DE3) cells; Streptomyces laurentii [Pierre 2012]
- expression in Escherichia coli; Streptomyces laurentii [Blaszczyk 2019, Benjdia 2015]

Purification:
- recombinant protein; Streptomyces laurentii [Blaszczyk 2019]

Names used:
- thiostrepton A tryptophan methyltransferase; Streptomyces laurentii [Benjdia 2015]
- thiostrepton tryptophan methyltransferase; Streptomyces laurentii [Pierre 2012]
- TsrM; Streptomyces laurentii [Pierre 2012]
- TsrT; Streptomyces laurentii [Pierre 2012]

References:
[Frenzel 1990] Frenzel, T.; Zhou, P.; Floss, H.G. Formation of 2-methyltryptophan in the biosynthesis of thiostrepton: isolation of S-adenosyl-methionine:tryptophan 2-methyltransferase (1990), Arch. Biochem. Biophys., 278, 35-40.
[Pierre 2012] Pierre, S.; Guillot, A.; Benjdia, A.; Sandström, C.; Langella, P.; Berteau, O. Thiostrepton tryptophan methyltransferase expands the chemistry of radical SAM enzymes (2012), Nat. Chem. Biol., 8, 957-959.
[Blaszczyk 2019] Blaszczyk, A.; Knox, H.; Booker, S. Understanding the role of electron donors in the reaction catalyzed by Tsrm, a cobalamin-dependent radical S-adenosylmethionine methylase (2019), J. Biol. Inorg. Chem., 24, 831-839 .
[Benjdia 2015] Benjdia, A.; Pierre, S.; Gherasim, C.; Guillot, A.; Carmona, M.; Amara, P.; Banerjee, R.; Berteau, O. The thiostrepton A tryptophan methyltransferase TsrM catalyses a cob(II)alamin-dependent methyl transfer reaction (2015), Nat. Commun., 6, 8377 .